pre_RC (pre_Replication Complex)
Signalling relations curated in SPIKE. Organism: Homo sapiens.

- Complex with members: MCM, ORC, CDC6
- Upstream: GMNN inhibits (-) pre_RC by physical interaction, acting on CDC6. Geminin inhibits Cdt1 that promotes replication licensing [Diffley 2004, PMID 15380092]